Pathway: eIF5A hypusination
Organism: Thermococcus gammatolerans (strain DSM 15229 / JCM 11827 / EJ3)

Class: Protein modification

Member: Probable deoxyhypusine synthase, gene dys (TGAM_1020), UniProt C5A5L0, EC 2.5.1.46
  [eIF5A protein]-L-lysine + spermidine = [eIF5A protein]-deoxyhypusine + propane-1,3-diamine [RHEA:33299]
  Cofactors: NAD(+)
  Evidence for the pathway: by sequence model
